Class: ion channel

Ligands:
- Endogenous: Mg2+ (channel blocker, non-selective; human)
- Endogenous: arachidonic acid (channel blocker, non-selective; human)
- Approved drug: clomiphene (channel blocker, non-selective; human)
- Approved drug: mefloquine (channel blocker, non-selective; human)
- Approved drug: mibefradil (channel blocker, non-selective; human)
- Approved drug: nordihydroguiaretic acid (channel blocker, non-selective; human)
- Approved drug: quinidine (channel blocker, non-selective; human)
- Approved drug: quinine (channel blocker, non-selective; human)
- Approved drug: tamoxifen (channel blocker, non-selective; human)
- GTPγS (activator, non-selective; human)
- 1,9-dideoxyforskolin (channel blocker, non-selective; human)
- 9-anthroic acid (channel blocker, non-selective; human)
- DCPIB (channel blocker, non-selective; human)
- DIDS (channel blocker, non-selective; human)
- IAA-94 (channel blocker, non-selective; human)
- NPPB (channel blocker, non-selective; human)
- NS3728 (channel blocker, non-selective; human)
- carbenoxolone (channel blocker, non-selective; human)
- diBA-(5)-C4 (channel blocker, non-selective; human)
- gossypol (channel blocker, non-selective; human)
- nafoxidine (channel blocker, non-selective; human)

Target: VRAC
Family: Volume regulated chloride channels (VRAC)